RHEA:31647: unsaturated chondroitin disaccharide hydrolase

Enzyme classification: EC 3.2.1.180, unsaturated chondroitin disaccharide hydrolase
Equation: beta-D-4-deoxy-Delta(4)-GlcpA-(1->3)-beta-D-GalpNAc6S + H2O = N-acetyl-beta-D-galactosamine 6-sulfate + 5-dehydro-4-deoxy-D-glucuronate
Left side:
- beta-D-4-deoxy-Delta(4)-GlcpA-(1->3)-beta-D-GalpNAc6S [β-D-4-deoxy-Δ4-GlcpA-(1→3)-β-D-GalpNAc6S(2−)]: CHEBI:63267; formula C14H19NO14S, charge -2; SMILES CC(=O)N[C@@H]1[C@@H](O[C@@H]2OC(C(=O)[O-])=C[C@H](O)[C@H]2O)[C@@H](O)[C@@H](COS(=O)(=O)[O-])O[C@H]1O
- H2O [water]: CHEBI:15377; formula H2O, charge 0; SMILES O
Right side:
- N-acetyl-beta-D-galactosamine 6-sulfate [N-acetyl-β-D-galactosamine 6-sulfate(1−)]: CHEBI:63270; formula C8H14NO9S, charge -1; SMILES CC(=O)N[C@@H]1[C@@H](O)[C@@H](O)[C@@H](COS(=O)(=O)[O-])O[C@H]1O
- 5-dehydro-4-deoxy-D-glucuronate: CHEBI:17117; formula C6H7O6, charge -1; SMILES O=C[C@H](O)[C@@H](O)CC(=O)C(=O)[O-]
Reaction SMILES (left to right): CC(=O)N[C@@H]1[C@@H](O[C@@H]2OC(C(=O)[O-])=C[C@H](O)[C@H]2O)[C@@H](O)[C@@H](COS(=O)(=O)[O-])O[C@H]1O.[H]O[H]>>CC(=O)N[C@@H]1[C@@H](O)[C@@H](O)[C@@H](COS(=O)(=O)[O-])O[C@H]1O.[H]C(=O)[C@H](O)[C@@H](O)CC(=O)C(=O)[O-]
Status: approved, chemically balanced.
Gene Ontology function: GO:0102212 unsaturated chondroitin disaccharide hydrolase activity
Cross-references: MetaCyc RXN-12177; KEGG R10867

Enzymes curated in Swiss-Prot (3 proteins, 3 organisms):
- Streptococcus agalactiae serotype III (strain NEM316): gbs1889, Unsaturated chondroitin disaccharide hydrolase (Q8E372; experimental; PMID:19416976, PMID:21147778)
- Streptococcus pneumoniae (strain ATCC BAA-255 / R6): ugl, Unsaturated chondroitin disaccharide hydrolase (Q8DR77; experimental; PMID:19416976)
- Streptococcus pyogenes serotype M1: ugl, Unsaturated chondroitin disaccharide hydrolase (Q9A0T3; experimental; PMID:19416976)

Literature: PMID:19416976, PMID:21147778
